A biosynthetic gene cluster
Organism: Arabidopsis thaliana (NCBI taxon 3702)
Biosynthetic class: terpene
Locus: CP002686.1, positions 11302431-11312823. Evidence linking the locus to the compound: Heterologous expression
Annotation: completeness unknown, quality questionable.

Genes, in cluster order
- AT3G29410_rename1 (ANM63395.1): Terpenoid cyclases/Protein prenyltransferases superfamily protein. predicted role: biosynthetic; domains Terpene_synth, Terpene_synth_C
- AT3G29410 (AEE77582.1): Terpenoid cyclases/Protein prenyltransferases superfamily protein. predicted role: biosynthetic; domains Terpene_synth, Terpene_synth_C
- AT3G29430 (AEE77583.1): Terpenoid synthases superfamily protein. predicted role: biosynthetic, additional

References: PMID 28673978, doi:10.1073/pnas.1705567114

This cluster makes (-)-ent-quiannulatene (MIBiG BGC0002398).

Compounds
- (-)-ent-quiannulatene: C25H40, 340.3130 Da; class Higher terpenoid; SMILES [H][C@]12CC[C@@]3(C(C)=C4C[C@]5(CC[C@@H]([C@@]5(C[C@]4([C@]13CC[C@@H]2C)[H])[H])C(C)C)C)C; structure evidence: NMR [doi:10.1073/pnas.1705567114]; database ids lotus:Q124986207